Olfr869 (MGI:MGI:3030703)
GO-CAM causal activity model. Organism: Mus musculus.

Annotated activities:
- Or7e175 acts causally upstream of or within G protein-coupled receptor signaling pathway [sequence alignment: PMID 14611657]
- Or7e175 acts causally upstream of or within sensory perception of smell [sequence alignment: PMID 14611657]
- Or7e175 has olfactory receptor activity [sequence alignment: PMID 14611657]
Other statements:
- Or7e175 (located in membrane) [sequence alignment: PMID 14611657]